Pathway: UMP biosynthesis via salvage pathway
Organism: Brucella abortus biovar 1 (strain 9-941)

Class: Pyrimidine metabolism

Sub-pathway: UMP from uracil
Step 1 of 1: Uracil phosphoribosyltransferase, gene upp (BruAb2_1007), UniProt Q576P9, EC 2.4.2.9
  UMP + diphosphate = 5-phospho-alpha-D-ribose 1-diphosphate + uracil [RHEA:13017]
  Cofactors: Mg(2+)
  Regulation: Allosterically activated by GTP.
  Evidence for the pathway: by sequence model
